# WD repeat and FYVE domain-containing protein 3
KEGG ortholog K22262
Symbol: WDFY3, ALFY

Pathways
- Autophagy - animal (map04140)

Diseases
- Primary microcephaly (H00269)

Functional classification
- KEGG Orthology (KO) > Brite Hierarchies > Protein families: genetic information processing > Membrane trafficking
- Membrane trafficking > Autophagy > Aggrephagy > Scaffold proteins

Genes in model organisms
- Homo sapiens (human): WDFY3
- Mus musculus (house mouse): Wdfy3
- Drosophila melanogaster (fruit fly): bchs
- Caenorhabditis elegans (nematode): wdfy-3
- Arabidopsis thaliana (thale cress): SPI
- Rattus norvegicus (rat): Wdfy3
- Danio rerio (zebrafish): wdfy3
- Oryza sativa japonica (Japanese rice): 9267157

References
- Filimonenko M et al. The selective macroautophagic degradation of aggregated proteins requires the PI3P-binding protein Alfy. Mol Cell 38:265-79 (2010) doi:10.1016/j.molcel.2010.04.007
